MNXR112178: L-valine,[reduced NADPH---hemoprotein reductase]:oxygen oxidoreductase (N-hydroxylating)

Reaction: (E)-2-methylpropanal oxime (MNXM1368666) + CO2 (MNXM13) + 2 [Oxidized NADPH---hemoprotein reductase] (MNXM729103) + 3 H2O (WATER) = L-valine (MNXM199) + 2 [Reduced NADPH---hemoprotein reductase] (MNXM728239) + 2 O2 (MNXM735438)
Not balanced or not checked.
Compounds:
- (E)-2-methylpropanal oxime (MNXM1368666; chebi:61143), C4H9NO, charge 0, SMILES CC(C)/C=N/O
- CO2 (MNXM13; chebi:16526), CO2, charge 0, SMILES O=C=O
- [Oxidized NADPH---hemoprotein reductase] (MNXM729103; keggC:C03161)
- H2O (WATER; mnx:WATER), H2O, charge 0, SMILES [H]O[H]
- L-valine (MNXM199; chebi:57762), C5H11NO2, charge 0, SMILES CC(C)[C@H]([NH3+])C(=O)[O-]
- [Reduced NADPH---hemoprotein reductase] (MNXM728239; keggC:C03024)
- O2 (MNXM735438; chebi:15379), O2, charge 0, SMILES O=O
EC numbers: 1.14.14.38 (valine N-monooxygenase)

The same reaction in each source database:
- KEGG R08663 (L-valine,[reduced NADPH---hemoprotein reductase]:oxygen oxidoreductase (N-hydroxylating)): L-Valine + 2 Oxygen + 2 [Reduced NADPH---hemoprotein reductase] <=> (E)-2-Methylpropanal oxime + 2 [Oxidized NADPH---hemoprotein reductase] + CO2 + 3 H2O
